Tipepidine (INN)
KEGG drug D08604

## Properties
  Formula: C15H17NS2
  Exact mass: 275.0802
  Mol weight: 275.44

## Efficacy
  Antitussive, Expectorant

## Classification
  Anatomical Therapeutic Chemical (ATC) classification > R RESPIRATORY SYSTEM > R05 COUGH AND COLD PREPARATIONS > R05D COUGH SUPPRESSANTS, EXCL. COMBINATIONS WITH EXPECTORANTS > R05DB Other cough suppressants > R05DB24 Tipepidine
  Risk category of Japanese OTC drugs > Second-class OTC drugs > Inorganic and organic chemicals > Tipepidine

## Comment
  ATC code: R05DB24
  Chemical structure group: DG01092
  Product (DG01092): D01495<JP>

## Cross-references
  CAS: 5169-78-8
  PubChem: 96025288
  LigandBox: D08604
  NIKKAJI: J9.635K
